CycD-Cdk4 (CyclinD-CDK4)
Signalling relations curated in SPIKE. Organism: Homo sapiens.
G1/S regulator

- Complex with members: CycD, CDK4
- Upstream: CDKN2A inhibits (-) CycD-Cdk4 by physical interaction [Hipfner 2004, PMID 15459661]
- Downstream: CycD-Cdk4 inhibits (-) the regulation of E2F1-3 by RB1 by phosphorylation, acting on RB1 [Cloud 2002, PMID 11909960]
- Downstream: CycD-Cdk4 regulates (effect not stated) BRCA1 by phosphorylation [Kehn 2007, PMID 17334399]
- Downstream: CycD-Cdk4 activates (+) Rb:E2F1 by phosphorylation, acting on RB1 [Hipfner 2004, PMID 15459661]